lipopolysaccharide, E coli O55-B5
Danio rerio, Comparative Toxicogenomics Database, MeSH C482199

Lipopolysaccharide, E coli O55-B5 results in increased expression of mRNA:
- il1b, jun, nfkb2, nfkbiaa, ptgs2a, tgfb1a, TNF (PMID 31857089)
- il12a, il6, nos2a, ptgs2a, tnfa (PMID 33706241)

Lipopolysaccharide, E coli O55-B5 results in decreased expression of mRNA:
- pparg (PMID 31857089)

Interactions in context:
- Isoniazid inhibits the reaction [lipopolysaccharide, E coli O55-B5 results in increased expression of IL1B mRNA] (PMID 31857089)
- Isoniazid inhibits the reaction [lipopolysaccharide, E coli O55-B5 results in increased expression of JUN mRNA] (PMID 31857089)
- Isoniazid inhibits the reaction [lipopolysaccharide, E coli O55-B5 results in increased expression of NFKB2 mRNA] (PMID 31857089)
- Isoniazid inhibits the reaction [lipopolysaccharide, E coli O55-B5 results in increased expression of NFKBIAA mRNA] (PMID 31857089)
- Isoniazid inhibits the reaction [lipopolysaccharide, E coli O55-B5 results in decreased expression of PPARG mRNA] (PMID 31857089)
- Isoniazid affects the reaction [lipopolysaccharide, E coli O55-B5 results in increased expression of PTGS2 mRNA] (PMID 31857089)
- Isoniazid inhibits the reaction [lipopolysaccharide, E coli O55-B5 results in increased expression of TGFB1A mRNA] (PMID 31857089)
- Isoniazid inhibits the reaction [lipopolysaccharide, E coli O55-B5 results in increased expression of TNF mRNA] (PMID 31857089)

Effects on cell and tissue processes:
- Isoniazid inhibits the reaction [lipopolysaccharide, E coli O55-B5 results in increased cell migration], in Lateral Line System (PMID 31857089)
- Isoniazid inhibits the reaction [[lipopolysaccharide, E coli O55-B5 results in increased inflammatory response] which results in increased cell migration], in Lateral Line System (PMID 31857089)
- lipopolysaccharide, E coli O55-B5 results in increased cell migration, in Lateral Line System (PMID 31857089)
- [lipopolysaccharide, E coli O55-B5 results in increased inflammatory response] which results in increased cell migration, in Lateral Line System (PMID 31857089)
- Isoniazid inhibits the reaction [lipopolysaccharide, E coli O55-B5 results in increased inflammatory response], in Lateral Line System (PMID 31857089)
- lipopolysaccharide, E coli O55-B5 results in increased inflammatory response, in Lateral Line System (PMID 31857089)
- Isoniazid inhibits the reaction [lipopolysaccharide, E coli O55-B5 results in increased macrophage migration], in Tail (PMID 31857089)
- lipopolysaccharide, E coli O55-B5 results in increased macrophage migration, in Tail (PMID 31857089)
- Isoniazid inhibits the reaction [lipopolysaccharide, E coli O55-B5 results in increased neutrophil migration], in Tail (PMID 31857089)
- lipopolysaccharide, E coli O55-B5 results in increased neutrophil migration, in Tail (PMID 31857089)
- 6-methoxyflavone inhibits the reaction [[lipopolysaccharide, E coli O55-B5 results in increased nitric oxide metabolic process] which results in increased abundance of Nitric Oxide], in Embryo, Nonmammalian (PMID 35272244)
- lipopolysaccharide, E coli O55-B5 results in increased nitric oxide metabolic process, in Embryo, Nonmammalian (PMID 35272244)
- [lipopolysaccharide, E coli O55-B5 results in increased nitric oxide metabolic process] which results in increased abundance of Nitric Oxide, in Embryo, Nonmammalian (PMID 35272244)
- Isoniazid inhibits the reaction [lipopolysaccharide, E coli O55-B5 results in increased reactive oxygen species biosynthetic process], in Embryo, Nonmammalian (PMID 31857089)
- lipopolysaccharide, E coli O55-B5 results in increased reactive oxygen species biosynthetic process, in Embryo, Nonmammalian (PMID 31857089)
